Type: complex
Organism: Homo sapiens

Curated causal relations that act on it:
- F11 (Coagulation factor XI) up-regulates the activity of [this complex] by binding.
  Evidence (PMID 25297919; Homo sapiens, blood platelet): Besides VWF as a main ligand, GPIbα also binds multiple ligands such as thrombospondin, Factor XII, Factor XI, thrombin, High Molecular Weight kininogen, P-selectin and Mac-1.
- F12 (Coagulation factor XII) up-regulates the activity of [this complex] by binding.
  Evidence (PMID 25297919; Homo sapiens, blood platelet): Besides VWF as a main ligand, GPIbα also binds multiple ligands such as thrombospondin, Factor XII, Factor XI, thrombin, High Molecular Weight kininogen, P-selectin and Mac-1.
- F2 (Prothrombin) up-regulates the activity of [this complex] by binding.
  Evidence (PMID 25297919; Homo sapiens, blood platelet): Besides VWF as a main ligand, GPIbα also binds multiple ligands such as thrombospondin, Factor XII, Factor XI, thrombin, High Molecular Weight kininogen, P-selectin and Mac-1.
- KNG1 (Kininogen-1) up-regulates the activity of [this complex] by binding.
  Evidence (PMID 25297919; Homo sapiens, blood platelet): Besides VWF as a main ligand, GPIbα also binds multiple ligands such as thrombospondin, Factor XII, Factor XI, thrombin, High Molecular Weight kininogen, P-selectin and Mac-1.
- SELP (P-selectin) up-regulates the activity of [this complex] by binding.
  Evidence (PMID 25297919; Homo sapiens, blood platelet): Besides VWF as a main ligand, GPIbα also binds multiple ligands such as thrombospondin, Factor XII, Factor XI, thrombin, High Molecular Weight kininogen, P-selectin and Mac-1.
- VWF (von Willebrand factor) up-regulates the activity of [this complex] by binding.
  Evidence (PMID 25297919; Homo sapiens, blood platelet): Many studies have contributed to shed light on the importance of von Willebrand factor (VWF) interaction with its platelet receptors, glycoprotein (GP) Ib-IX-V and αIIbβ3 integrin, in promoting primary platelet adhesion and aggregation following vessel injury
- GP1BA (Platelet glycoprotein Ib alpha chain) is a component of [this complex].
  Evidence (PMID 16293600; Homo sapiens, blood platelet): The GPIb-V-IX receptor consists of 4 transmembrane subunits: GPIbα, disulfide-linked to GPIbβ, and the noncovalently associated GPIX and GPV components, in ratios of 2:2:2:1.
- GP1BB (Platelet glycoprotein Ib beta chain) is a component of [this complex].
  Evidence (PMID 16293600; Homo sapiens, blood platelet): The GPIb-V-IX receptor consists of 4 transmembrane subunits: GPIbα, disulfide-linked to GPIbβ, and the noncovalently associated GPIX and GPV components, in ratios of 2:2:2:1.
- GP5 (Platelet glycoprotein V) is a component of [this complex].
  Evidence (PMID 16293600; Homo sapiens, blood platelet): The GPIb-V-IX receptor consists of 4 transmembrane subunits: GPIbα, disulfide-linked to GPIbβ, and the noncovalently associated GPIX and GPV components, in ratios of 2:2:2:1.
- GP9 (Platelet glycoprotein IX) is a component of [this complex].
  Evidence (PMID 16293600; Homo sapiens): The GPIb-V-IX receptor consists of 4 transmembrane subunits: GPIbalpha, disulfide-linked to GPIbbeta, and the noncovalently associated GPIX and GPV components, in ratios of 2:2:2:1.

Regulated entity: GPIb-IX-V complex
Identifier: SIGNOR-C270
Members: GP1BA, GP1BB, GP9, GP5